2-methylketone biosynthesis

Organisms with evidence: Lycopersicon hirsutum, Solanum, Solanum habrochaites
Source: PlantCyc 17.0

Identifier: PWY-6585
Pathway class: Metabolic Clusters; Plant Hormone Biosynthesis; Toxin Biosynthesis
Expected taxonomic range: Solanum
References: PMID 20605911, 19801397, 15772286, 10737735

Summary:
Plants have complex adaptations systems to cope with the environment and with respect to attacks by insects, they sometimes produce toxins that can repel or damage the insect organs on contact or after ingestion. Specialized plant morphological structures are sometimes the source where these toxins are produced and localized. Methylketones are one such group of insect repelling compounds produced in plants, they are often found located in trichomes [PMID 19801397]. The presence of methylketones (C7- C15) provides plants with protection against pests, the biochemical pathways underlying the production of these useful toxins have been studied in tomato plants [PMID 15772286]. Lycopersicon hirsutum glabratum accumulates methyl ketones in its glandular trichomes, these toxins cause mortality to insect pests such as the spider mites. Methyl ketones (MK) are found in differential amounts in wild and cultivated tomato species and therefore the subject of breeding experiments to isolate the respective genes and improve the defense mechanism in the cultivated varieties. Genetic engineering of these genes helps in preventing loss due to insect attacks on the cultivated crop varieties [PMID 10737735]. Towards this, interspecific populations derived from crosses of wild and cultivated tomato species were used and experiments were carried out to analyze the morphological basis for accumulation of MK's in certain types of trichomes as well as to study the chemical composition of the methylketones. The wild species had larger numbers of Type IV glandular trichomes on the leaf surfaces into which the methylketones accumulated. The cultivated species had fewer such trichomes and almost no accumulation of MK's of chain length C7 -C15 occurred. Some of the enzymes responsible for methylketone biosynthesis have been isolated and characterized molecularly. Genetic studies on two of the key enzymes (MKS1 and MKS2) have shown that MKS2 contributes to increased accumulation of methyketones and this is due to MKS2's epistatic relationship to MKS1 [PMID 19801397].

Reactions in order:
1. a 3-oxododecanoyl-[acp] + H2O => 3-oxo-dodecanoate + ACP + H+ (EC 3.1.2; RXN-15281)
   no enzyme is linked to this step in the database
2. 3-oxo-dodecanoate + H+ => CO2 + 2-undecanone (EC 4.1.1.56; 3-OXOLAURATE-DECARBOXYLASE-RXN)
   no enzyme is linked to this step in the database
3. a 3-oxohexadecanoyl-[acp] + H2O => 3-oxo-palmitate + ACP + H+ (EC 3.1.2; RXN-15282)
   no enzyme is linked to this step in the database
4. 3-oxo-palmitate + H+ => 2-pentadecanone + CO2 (EC 4.1.1.56; RXN-15283)
   no enzyme is linked to this step in the database
5. a 3-oxotetradecanoyl-[acp] + H2O => 3-oxo-myristate + ACP + H+ (EC 3.1.2; RXN-15280)
   enzyme: 3-oxo-myristoyl-ACP hydrolase [Solanum lycopersicum], encoded by MKS2; evidence: PMID 20605911. Note: A cDNA clone was isolated from tomato, the cDNA was recombinantly expressed in E.coli and the protein functionally characterized. The gene encodes a plastid localized protein which acts as a thioesterase hydrolyzing 3-ketoacyl-ACP's releasing 3-ketoacids.
6. 3-oxo-myristate + H+ => 2-tridecanone + CO2 (EC 4.1.1.56; RXN-11669)
   enzyme: 3-ketoacid decarboxylase [Lycopersicon hirsutum], encoded by MKS1; evidence: PMID 20605911. Note: A cDNA clone was isolated from tomato and the cDNA was recombinantly expressed in E.coli. The expressed protein was functionally characterized, it decarboxylates the 3-ketoacids that were liberated by the action of MKS2 enzyme. The 3-ketoacid decarboxylase belongs to the alpha/beta hydrolase fold superfamily.

Genes (2): MKS2, MKS1
